SNUPN: pathway-derived functional interactions
Reactome functional interaction network. Organism: Homo sapiens.

SNUPN is acted on by [activation] AAAS, NDC1, NUP107, NUP133, NUP153, NUP155, NUP160, NUP188, NUP205, NUP210, NUP214, NUP35, NUP37, NUP42, NUP43, NUP50, NUP54, NUP58, NUP62, NUP85, NUP88, NUP93, NUP98, POM121, POM121C, RAE1, RANBP2, SEC13, SEH1L, TPR.
SNUPN is functionally linked, without direction, to [same complex, shared input] DDX20, GEMIN2, GEMIN4, GEMIN5, GEMIN6, GEMIN7, GEMIN8, SMN1, SNRPB, SNRPD1, SNRPD2, SNRPD3, SNRPE, SNRPF, SNRPG.